Pathway: tetrahydrofolate interconversion
Organism: Shigella boydii serotype 4 (strain Sb227)

Class: One-carbon metabolism

Member: Bifunctional protein FolD, gene folD (SBO_0414), UniProt Q324Y6, EC 1.5.1.5, 3.5.4.9
  (6R)-5,10-methylene-5,6,7,8-tetrahydrofolate + NADP(+) = (6R)-5,10-methenyltetrahydrofolate + NADPH [RHEA:22812]
  (6R)-5,10-methenyltetrahydrofolate + H2O = (6R)-10-formyltetrahydrofolate + H(+) [RHEA:23700]
  Evidence for the pathway: by sequence model
Member: Serine hydroxymethyltransferase, gene glyA (SBO_2579), UniProt Q31XT6, EC 2.1.2.1
  (6R)-5,10-methylene-5,6,7,8-tetrahydrofolate + glycine + H2O = (6S)-5,6,7,8-tetrahydrofolate + L-serine [RHEA:15481]
  Cofactors: pyridoxal 5'-phosphate
  Location: Cytoplasm
  Evidence for the pathway: by sequence model
